Secreted protein to receptor interaction
Organism: Homo sapiens
Source: Cellinker, type

Members (615):
- 2, ACKR3, ACVR1B, ACVR2A, ACVR2B, ADAM17, ADCYAP1, ADCYAP1R1, ADGRA2, ADIPOQ, ADIPOR1, ADIPOR2, ADM, ADM2, ADO, ADORA1, ADORA2A, ADORA2B, ADORA3, ADRB1, ADRB2, AGER, AGR2, AGRP, AGT, AGTR2, AHSG, ALK, AMH, ANGPT1, ANGPT2, ANGPTL1, ANGPTL2, ANGPTL3, ANGPTL4, ANGPTL7, ANXA2, APCDD1, APELA, APLNR, APLP1, APOB, APOE, APOO, APP, AREG, ARTN, ASIP, ATP6AP2, ATRN
- AVP, AVPR1A, AVPR1B, AVPR2, AXL, B2M, BDKRB1, BDKRB2, BMP4, BMP5, BMP6, BMP7, BMP8A, BMP8B, BMPR1B, BOC, BPI, BTN1A1, BTN3A2, BTN3A3, C1QA, C1QB, C3, C3AR1, C4A, C4B, C5, C5AR1, CADM3, CALCA, CALCB, CALCR, CALCRL, CAMP, CAP1, CCK, CCKAR, CCKBR, CCRL2, CD19, CD1A, CD1B, CD1C, CD200, CD200R1L, CD300LF, CD40, CD40LG, CD44, CD46
- CD53, CD59, CD69, CD80, CD81, CD86, CD9, CD93, CDH10, CDH11, CDH5, CDH7, CDON, CEACAM19, CELSR1, CGA, CHL1, CHRNA10, CHRNA3, CHRNA4, CHRNA7, CHRNA9, CHRNB2, CHRNB4, CLCF1, CLEC4A, CMKLR1, CMKLR2, CNMD, CNTN4, CNTN5, CNTN6, CORT, CR1, CR2, CRH, CRHR1, CRHR2, CRLF1, CSPG4, CXCR4, DCC, DCLK3, DDR1, DHH, DKK1, DKK2, DKK4, DPP4, DRAXIN
- DSCAM, EBI3, EDN1, EDN2, EDN3, EDNRA, EDNRB, EGF, EGFR, ENG, ENHO, ENPEP, EPO, EPOR, ERBB2, ERBB3, EREG, F11, F2RL1, FAP, FBLN1, FBLN2, FCAMR, FCER2, FCGR2A, FCRL1, FGB, FGF10, FGF16, FGF17, FGF18, FGF20, FGF5, FGF6, FGF8, FGF9, FGFR1, FGFR2, FGFR3, FGFR4, FGFRL1, FGG, FLT1, FLT3, FLT3LG, FPR1, FPR2, FRS3, FSHB, FSHR
- FSTL5, FZD1, FZD2, FZD3, FZD4, FZD5, FZD6, FZD7, FZD8, GALP, GALR1, GALR2, GALR3, GAS6, GCG, GCGR, GDF1, GDF3, GDF6, GDF7, GFRA1, GFRA2, GFRA3, GH1, GHR, GHRH, GHRHR, GHSR, GIP, GIPR, GLP1R, GLP2R, GNRH1, GNRH2, GNRHR, GP1BA, GP1BB, GP5, GP6, GP9, GPC3, GPR135, GPR182, GPR19, GPR37, GPR37L1, GPR83, GREM2, GRN, GRP
- GRPR, GUCA2A, GUCA2B, GUCY2C, GUCY2D, HAPLN1, HAVCR2, HBEGF, HCRT, HCRTR1, HCRTR2, HHIP, HMGB1, IAPP, IFNAR1, IFNAR2, IFNE, IFNK, IGDCC3, IGDCC4, IGF1, IGF1R, IGFBP7, IGFBPL1, IGFL3, IGFLR1, IGSF1, IGSF10, IGSF11, IHH, IL10RB, IL11RA, IL1RAPL1, IL1RAPL2, IL1RL1, IL23R, IL6R, ILDR1, IMPG2, INHBA, INHBC, INHBE, INSL3, INSL5, INSR, ISLR2, ITGA2, ITGA2B, ITGA4, ITGA5
- ITGA9, ITGB1, ITGB2, ITGB3, JAK1, JAML, KDR, KEL, KISS1, KISS1R, KITLG, KLK3, KNG1, KREMEN1, KREMEN2, LAIR2, LCN2, LDLR, LEP, LEPR, LGALS3, LGALS9, LGR4, LGR5, LGR6, LHCGR, LIFR, LILRA1, LILRA3, LILRB2, LINGO4, LPA, LRP1, LRP1B, LRP2, LRP5, LRP6, LRP8, LRRN3, LRRTM2, LSR, LTA, LTF, LVRN, MAG, MARCO, MAS1, MBL2, MC1R, MC2R
- MC3R, MC4R, MC5R, MCAM, MCHR1, MCHR2, MERTK, MFAP3L, MGRN1, MIA, MICA, MILR1, MMP1, MMP12, MOG, MPIG6B, MRAP, MRGPRX1, MRGPRX2, MST1, MST1R, MSTN, MT-RNR2, MUC2, MXRA5, NAMPT, NCAM1, NCL, NEGR1, NEO1, NFASC, NGFR, NMS, NMUR1, NMUR2, NODAL, NPFFR1, NPFFR2, NPPB, NPR1, NPR2, NPR3, NPS, NPSR1, NPVF, NPY, NPY1R, NPY2R, NPY4R, NPY5R
- NR0B2, NRG1, NRG2, NRG3, NRG4, NRP1, NRP2, NRTN, NTF3, NTF4, NTN1, NTRK1, NTRK2, NTRK3, NTS, NTSR1, NTSR2, OGFR, OPRD1, OPRK1, OPRM1, OSTN, OXT, OXTR, P2RX7, P2RY14, PAM, PAPLN, PDGFA, PDGFC, PDGFD, PDGFRA, PDGFRB, PDYN, PENK, PI16, PILRA, PILRB, PLA2G2A, PLAUR, PLG, PLGRKT, PLXNB2, PLXND1, PMCH, POMC, POSTN, PPY, PRL, PRLH
- PRLHR, PRLR, PROK1, PROK2, PROKR1, PROKR2, PROS1, PRTG, PSAP, PSG4, PSG5, PSG6, PSG7, PSG9, PTCH1, PTCH2, PTH, PTH1R, PTH2R, PTHLH, PTN, PTPN6, PTPRC, PTPRD, PTPRG, PTPRS, PTPRZ1, PYY, QRFP, QRFPR, RAMP1, RAMP2, RAMP3, RARRES1, RARRES2, REN, RET, RETN, RLN1, RLN2, RLN3, RNASE2, RNF43, ROR1, ROR2, RSPO1, RSPO2, RSPO3, RSPO4, RXFP1
- RXFP2, RXFP3, RXFP4, RYK, S100A4, S100A8, S100A9, S1PR1, SAA1, SCARB1, SCEL, SCGB3A2, SCN2B, SCTR, SDC1, SDC2, SDC3, SDC4, SDK2, SEMA3A, SEMA3B, SEMA3C, SEMA3D, SEMA3E, SEMA3F, SEMA3G, SFTPD, SIGLEC1, SIGLEC6, SIGLEC7, SIGLEC8, SIRPA, SLAMF9, SLC6A8, SLITRK1, SLURP1, SLURP2, SORL1, SORT1, SPARC, SPP1, SST, SSTR1, SSTR2, SSTR3, SSTR4, SSTR5, STAB1, TAC1, TACR1
- TACR2, TACR3, TARM1, TEK, TGFA, TGFBR3, THBD, TIE1, TIMP3, TLR2, TLR4, TNFRSF11B, TNFRSF12A, TNFRSF14, TNFRSF1A, TNFRSF1B, TNFRSF21, TNFSF15, TNFSF8, TNFSF9, TPSAB1, TREM2, TREML2, TREML4, TRH, TRHR, TSLP, TYK2, TYRO3, UCN2, UNC5A, UNC5B, UNC5C, UNC5D, UTS2B, UTS2R, VCAM1, VIP, VIPR1, VIPR2, VLDLR, VSIG10L, VWF, WFIKKN2, WNT1, WNT10A, WNT10B, WNT11, WNT16, WNT2
- WNT2B, WNT3, WNT3A, WNT4, WNT5A, WNT5B, WNT6, WNT7A, WNT7B, WNT8A, WNT8B, WNT9A, WNT9B, ZNRF3, ZPBP2